8-O-methyl-13-carboxynorjavanicin (cpd31965) in ModelSEED biochemistry

formula C16H13O8, charge -1, mass 333.274; SMILES COc1cc(OC)c2c(c1O)C(=O)C(=CC(C)=O)C(C(=O)[O-])C2=O; InChIKey VFDRSMUIBWVYDB-UHFFFAOYSA-M

MetaCyc CPD-18190

Formed in:
- 8-O-methyl-fusarubinlactone => H+ + 8-O-methyl-13-carboxynorjavanicin (rxn47110)
- 8-O-methylfusarubinaldehyde => 8-O-methyl-13-carboxynorjavanicin (rxn48003)
Consumed in:
- 8-O-methyl-13-carboxynorjavanicin => CO2 + 8-O-methyl-13-hydroxynorjavanicin (rxn42592)